A KEGG ortholog group

## Pathways
MicroRNAs in cancer (map05206)

## Functional classification
KEGG Orthology (KO) > Brite Hierarchies > RNA family > Non-coding RNAs
Non-coding RNAs > Other eukaryotic RNA > Micro RNA

Name of this ortholog: microRNA 363
KEGG ortholog K17036
Symbol: MIR363

## Genes in model organisms
Homo sapiens (human): MIR363
Mus musculus (house mouse): Mir363
Rattus norvegicus (rat): Mir363
Danio rerio (zebrafish): mir363

## References
Olive V et al. mir-17-92: a polycistronic oncomir with pleiotropic functions. Immunol Rev 253:158-66 (2013) doi:10.1111/imr.12054
Landais S et al. Oncogenic potential of the miR-106-363 cluster and its implication in human T-cell leukemia. Cancer Res 67:5699-707 (2007) doi:10.1158/0008-5472.CAN-06-4478
